Malt1 (MALT1 paracaspase)
Mus musculus, UbiBrowser, known E3 ligase substrates

E3 family: HECT

Substrates (1):
- Ikbkg (inhibitor of kappaB kinase gamma): PMID 22199232
